SRSF3: pathway-derived functional interactions
Reactome functional interaction network. Organism: Homo sapiens.

- SRSF3 acts on [catalysis, same complex, shared input] ACIN1, AQR, BCAS2, BUD13, BUD31, C9ORF78, CACTIN, CASC3, CCAR1, CCDC12, CDC40, CDC5L, CHERP, CRNKL1, CTNNBL1, CWC15, CWC22, CWC25, CWC27, DDX41, DDX42, DDX46, DHX16, DHX35, DHX38, DHX8, DNAJC8, EIF4A3, FAM32A, FAM50A, GPATCH1, GPKOW, HSPA8, ISY1, LENG1, MAGOH, MAGOHB, MFAP1, NKAP, NSRP1, NXF1, NXF2, NXT1, PHF5A, PLRG1, PNN, PPIE, PPIG, PPIL1, PPIL2, PPIL3, PPIL4, PPP1R8, PPWD1, PRCC, PRKRIP1, PRPF18, PRPF19, PRPF38A, PUF60, RBM17, RBM22, RBM5, RBM8A, RBMX2, RNF113A, RNPS1, SAP18, SDE2, SF3A1, SF3A2, SF3A3, SF3B1, SF3B2, SF3B3, SF3B4, SF3B5, SF3B6, SLU7, SMNDC1, SNIP1, SNRPA1, SNRPB2, SNRPN, SNW1, STEEP1, SYF2, TCERG1, U2SURP, UBL5, UPF3B, WBP4, WDR70, XAB2, YJU2, ZMAT2, ZNF830.
- SRSF3 acts on [catalysis, shared input] CWF19L2, GCFC2, TFIP11.
- SRSF3 acts on and is acted on by [catalysis, same complex, shared input] DHX15, PQBP1, SNRPB, SNRPD1, SNRPD2, SNRPD3, SNRPE, SNRPF, SNRPG, WBP11.
- SRSF3 is acted on by [activation, shared input] AAAS, NDC1, NUP107, NUP133, NUP153, NUP155, NUP160, NUP188, NUP205, NUP210, NUP214, NUP35, NUP37, NUP42, NUP43, NUP50, NUP54, NUP58, NUP62, NUP85, NUP88, NUP93, NUP98, POM121, POM121C, RAE1, RANBP2, SEC13, SEH1L, TPR.
- SRSF3 is acted on by [catalysis, same complex, shared input] CLP1, CPSF6, CPSF7, NUDT21, PCF11.
- SRSF3 is acted on by [expression control] E2F1.
- SRSF3 is functionally linked, without direction, to [same complex, shared input] ALYREF, CHTOP, DDX23, DDX39A, DDX39B, DDX5, DHX9, EFTUD2, GTF2F1, GTF2F2, HTATSF1, IK, LSM2, LSM3, LSM4, LSM5, LSM6, LSM7, LSM8, LUC7L3, MTREX, NCBP1, NCBP2, POLDIP3, POLR2A, POLR2B, POLR2C, POLR2D, POLR2E, POLR2F, POLR2G, POLR2H, POLR2I, POLR2J, POLR2K, POLR2L, PPIH, PRP4K, PRPF3, PRPF31, PRPF4, PRPF40A, PRPF6, PRPF8, RBM25, RBM39, RBM42, RBM7, SARNP, SART1, SF1, SMU1, SNRNP200, SNRNP27, SNRNP40, SNRNP70, SNRPA, SNRPC, SNU13, SRRM1, SRRM2, SRRT, SUGP1, THOC1, THOC2, THOC3, THOC5, THOC6, THOC7, TXNL4A, U2AF1, U2AF1L4, U2AF2, USP39, ZC3H11A.
- SRSF3 is functionally linked, without direction, to [same complex] CD2BP2, CPSF1, CPSF2, CPSF3, CPSF4, CSTF1, CSTF2, CSTF2T, CSTF3, ELAVL1, ELAVL2, FIP1L1, FUS, HNRNPA0, HNRNPA1, HNRNPA2B1, HNRNPA3, HNRNPC, HNRNPD, HNRNPF, HNRNPH1, HNRNPH2, HNRNPK, HNRNPL, HNRNPM, HNRNPR, HNRNPU, HNRNPUL1, PABPN1, PAPOLA, PCBP1, PCBP2, PTBP1, RBMX, SRSF1, SRSF11, SRSF2, SRSF4, SRSF5, SRSF6, SRSF7, SRSF9, SYMPK, WDR33, YBX1.